Curated chemical-gene interactions, Comparative Toxicogenomics Database
Organism: Gallus gallus

Interactions in context:
- the compound binds to and results in increased activity of AR protein (PMID 33049310)
- the compound binds to and results in increased activity of ESR1 protein (PMID 33049310)

Compound: kaempferol (MeSH C006552)
